RHEA:41368: 1-O-tetradecyl-2-acetyl-sn-glycero-3-phosphocholine + H2O = 1-O-tetradecyl-sn-glycero-3-phosphocholine + acetate + H(+)

Left side:
- 1-O-tetradecyl-2-acetyl-sn-glycero-3-phosphocholine [1-tetradecyl-2-acetyl-sn-glycero-3-phosphocholine]: CHEBI:78101; formula C24H50NO7P, charge 0; SMILES CCCCCCCCCCCCCCOC[C@H](COP(=O)([O-])OCC[N+](C)(C)C)OC(C)=O
- H2O [water]: CHEBI:15377; formula H2O, charge 0; SMILES O
Right side:
- 1-O-tetradecyl-sn-glycero-3-phosphocholine [1-tetradecyl-sn-glycero-3-phosphocholine]: CHEBI:78102; formula C22H48NO6P, charge 0; SMILES CCCCCCCCCCCCCCOC[C@@H](O)COP(=O)([O-])OCC[N+](C)(C)C
- acetate: CHEBI:30089; formula C2H3O2, charge -1; SMILES CC(=O)[O-]
- H(+) [hydron]: CHEBI:15378; formula H, charge 1; SMILES [H+]
Reaction SMILES (left to right): CCCCCCCCCCCCCCOC[C@H](COP(=O)([O-])OCC[N+](C)(C)C)OC(C)=O.[H]O[H]>>CCCCCCCCCCCCCCOC[C@@H](O)COP(=O)([O-])OCC[N+](C)(C)C.CC(=O)[O-].[H+]
Status: approved, chemically balanced.
Gene Ontology function: GO:0003847 1-alkyl-2-acetylglycerophosphocholine esterase activity
Specific form of: a 1-O-alkyl-2-acetyl-sn-glycero-3-phosphocholine + H2O = a 1-O-alkyl-sn-glycero-3-phosphocholine + acetate + H(+) (RHEA:17777)

Enzymes curated in Swiss-Prot (5 proteins, 5 organisms):
- Homo sapiens (Human): PLA2G7, Platelet-activating factor acetylhydrolase (Q13093; physiological direction left-to-right; experimental; PMID:10504265)
- Bos taurus (Bovine): PLA2G7, Platelet-activating factor acetylhydrolase (Q28017; physiological direction left-to-right; by similarity)
- Canis lupus familiaris (Dog) (Canis familiaris): PLA2G7, Platelet-activating factor acetylhydrolase (Q28262; physiological direction left-to-right; by similarity)
- Cavia porcellus (Guinea pig): PLA2G7, Platelet-activating factor acetylhydrolase (P70683; physiological direction left-to-right; by similarity)
- Mus musculus (Mouse): Pla2g7, Platelet-activating factor acetylhydrolase (Q60963; physiological direction left-to-right; by similarity)

Literature: PMID:10504265
